Regulon: HrcA regulon
Species: Clostridiales bacterium 1_7_47_FAA
Database: RegPrecise 3
Biological process: Heat shock response
Effector: Heat shock
Regulator family: HrcA
Regulator locus tag: Cbac1_010100002312
Regulog: HrcA - Clostridia-3
Regulator type: Transcription factor
Regulation mode: repressor
Size: 9 genes in 5 operons
Method: comparative genomics reconstruction; positions are relative to the first gene's start codon

Regulated operons:
Operon hsp20
  Site: TTAGCACTCACCTCTTGACAGTGCTAA at -100 (score 7.2)
  hsp20 (Cbac1_010100004682): Heat shock protein Hsp20
Operon clpB
  Site: TTAGCACTCACCCCTTGACAGTGCTAA at -166 (score 7.1)
  clpB (Cbac1_010100022827): ATP-dependent Clp protease ATP-binding subunit ClpB
Operon htpG
  Site: TTAGCACTCAATAAAAATGAGTGCTAA at -131 (score 7.5)
  htpG (Cbac1_010100019775): Heat shock chaperone protein 90
Operon groES-groEL
  Site: TTAGCACTCAAGTCTTGACAGTGCTAA at -126 (score 7)
  groES (Cbac1_010100016738): Heat shock protein 60 family co-chaperone GroES
  groEL (Cbac1_010100016743): Heat shock protein 60 family chaperone GroEL
Operon hrcA-grpE-dnaK-dnaJ
  Site: TTAGCACTCCTCGAAACCGAGTGCTAA at -51 (score 6.8)
  hrcA (Cbac1_010100002312): heat-inducible transcription repressor HrcA
  grpE (Cbac1_010100002307): Heat shock protein GrpE
  dnaK (Cbac1_010100002302): Chaperone protein DnaK
  dnaJ (Cbac1_010100002297): Chaperone protein DnaJ
